Tetrahydrofolate interconversion in Shewanella piezotolerans (strain WP3 / JCM 13877)

Class: One-carbon metabolism

Member: Formate--tetrahydrofolate ligase, gene fhs (swp_0551), UniProt B8CI99, EC 6.3.4.3
  (6S)-5,6,7,8-tetrahydrofolate + formate + ATP = (6R)-10-formyltetrahydrofolate + ADP + phosphate [RHEA:20221]
  Evidence for the pathway: by sequence model
Member: Bifunctional protein FolD, gene folD (swp_3263), UniProt B8CRF9, EC 1.5.1.5, 3.5.4.9
  (6R)-5,10-methylene-5,6,7,8-tetrahydrofolate + NADP(+) = (6R)-5,10-methenyltetrahydrofolate + NADPH [RHEA:22812]
  (6R)-5,10-methenyltetrahydrofolate + H2O = (6R)-10-formyltetrahydrofolate + H(+) [RHEA:23700]
  Evidence for the pathway: by sequence model
Member: Serine hydroxymethyltransferase, gene glyA (swp_1337), UniProt B8CJM7, EC 2.1.2.1
  (6R)-5,10-methylene-5,6,7,8-tetrahydrofolate + glycine + H2O = (6S)-5,6,7,8-tetrahydrofolate + L-serine [RHEA:15481]
  Cofactors: pyridoxal 5'-phosphate
  Location: Cytoplasm
  Evidence for the pathway: by sequence model
